Pathway figure: Age-related ECM remodeling in the ovary disrupts follicle development and fertilization
Paper: Extracellular matrix: new insights into its role in female reproductive aging and potential therapeutic strategies. Ning Lu, et al. NPJ Aging. 2026 Dec;12(1). PMC13230844, F1

Caption: Aging exerts significant impacts on the ovary and ovarian follicles, as well as the subsequent fertilization process. In the ovary, aging induces increased fibrosis and inflammation, reduced hyaluronic acid (HA) levels, and elevated tissue stiffness. At the follicle level, aging results in a thinner cumulus cell layer, enlarged intercellular space, and a smoother zona pellucida (ZP). The purple arrow denotes the progression from the young (lower left, healthy) to the aged (upper right, fibrotic and inflamed) ovarian state. During follicle development, aging leads to a decreased ovulation count and impaired oocyte quality, accompanied by increased ovarian stiffness. Activation of the Hippo signaling pathway (Hippo ON) is involved in this process, which may impede follicular progression, as indicated by blocked arrows and red crosses representing inhibited processes. For fertilization, aging-associated alterations in cumulus cells and the ZP hinder sperm interaction and penetration, as illustrated by the red cross indicating a block in fertilization. ECM Extracellular matrix, HA Hyaluronic acid. Created with BioRender.com
